Organism: Brucella canis (strain ATCC 23365 / NCTC 10854 / RM-666)

Sub-pathway: malonyl-CoA from acetyl-CoA
Step 1 of 1: Acetyl-coenzyme A carboxylase carboxyl transferase subunit alpha, gene accA (BCAN_A2078), UniProt A9M9B7, EC 2.1.3.15
  N(6)-carboxybiotinyl-L-lysyl-[protein] + acetyl-CoA = N(6)-biotinyl-L-lysyl-[protein] + malonyl-CoA [RHEA:54728]
  Location: Cytoplasm
  Evidence for the pathway: by sequence model
Step 1 of 1: Acetyl-coenzyme A carboxylase carboxyl transferase subunit beta, gene accD (BCAN_A2151), UniProt A9M9T9, EC 2.1.3.15
  N(6)-carboxybiotinyl-L-lysyl-[protein] + acetyl-CoA = N(6)-biotinyl-L-lysyl-[protein] + malonyl-CoA [RHEA:54728]
  Location: Cytoplasm
  Function: Component of the acetyl coenzyme A carboxylase (ACC) complex. Biotin carboxylase (BC) catalyzes the carboxylation of biotin on its carrier protein (BCCP) and then the CO(2) group is transferred by the transcarboxylase to acetyl-CoA to form malonyl-CoA.
  Evidence for the pathway: by sequence model

Pathway: malonyl-CoA biosynthesis (lipid metabolism) in Brucella canis (strain ATCC 23365 / NCTC 10854 / RM-666).
